delta2,5-3,4,4-trimethylpimelyl-CoA (cpd25382) in ModelSEED biochemistry

formula C31H43N7O19P3S, charge -5, mass 947.0; SMILES C/C(=C\C(=O)SCCNC(=O)CCNC(=O)[C@H](O)C(C)(C)COP(=O)([O-])OP(=O)([O-])OC[C@H]1O[C@@H](n2cnc3c(N)ncnc32)[C@H](O)[C@@H]1OP(=O)([O-])[O-])C(C)(C)/C=C/C(=O)[O-]; InChIKey DEQKKPDRDCEPQL-VRLJRLHMSA-I

Synonyms: delta2,5-3,4,4-trimethylpimeloyl-CoA

MetaCyc CPD-869

Consumed in:
- H+ + delta2,5-3,4,4-trimethylpimelyl-CoA => 5-hydroxy-3,4,4-trimethyl-delta2-pimelyl-CoA-delta-lactone (rxn20743)
- H2O + 3 CoA + delta2,5-3,4,4-trimethylpimelyl-CoA <=> 3 Acetyl-CoA + H+ + Isobutyryl-CoA (rxn23344)
- H2O + 3 CoA + H+ + Acceptor + delta2,5-3,4,4-trimethylpimelyl-CoA <=> 3 Acetyl-CoA + Isobutyryl-CoA + Donor-H2 (rxn46544)